Pathway figure: Three types of autophagy and regulatory mechanisms
Paper: Implication of Different HIV-1 Genes in the Modulation of Autophagy. Zhenlong Liu, et al. Viruses. 2017 Dec;9(12):389. PMC5744163, F1
Text mining of the figure suggests these Homo sapiens genes: MTOR, ULK1, ATG13, UVRAG, ATG14, AMBRA1, BCL2, ATG5, ATG12, ATG3

Caption: Three types of autophagy and regulatory mechanisms. Three types of autophagy are presented: ① macroautophagy, ② microautophagy, and ③ chaperone-mediated autophagy. Macroautophagy is divided in five steps: initiation, nucleation, expansion, fusion and degradation. Nutritional starvation, stress, and immunological signals initiate autophagy via inhibition of mTOR, which act as suppressors of the autophagy pathway through activation of the ULK1 (Unc-51-like kinase 1) complex. Nucleation and autophagosome formation further requires the Beclin-1-Atg14L-Vps34 complex (producing PI3P (Phosphatidylinositol-3-phosphate)) and two ubiquitin-like conjugation systems: Atg12-Atg5-Atg16L1 and PE (Phosphatidylethanolamine) conjugation of LC3-I forming LC3-II. After the fusion of autophagosome to lysosome, lysosomal hydrolases degrade the content of the autophagosome. T bars indicate inhibition of activity or complex.
